Operon: ygcW
Organism: Escherichia coli K-12 MG1655
Source: RegulonDB 14.5
Location: 2899488-2900273, reverse strand
Promoter sequences: the transcription start is the capital letter

Genes in order:
1. ygcW (b2774): putative deoxygluconate dehydrogenase

Transcription units:
- ygcW; activated by CRP-cyclic-AMP. Weak evidence.
